One subsystem of iECD_1391, a genome-scale metabolic model of Escherichia coli BL21(DE3): 6 reactions and 3 genes.

- ATP [cytosol] + L Cystine [periplasm] + H2O [cytosol] → ADP [cytosol] + L Cystine [cytosol] + H+ [cytosol] + Phosphate [cytosol]. L cystine uptake via ABC system periplasm (EC 3.6.3.21), no gene assigned.
- 2 H+ [periplasm] + Oxaloacetate [periplasm] → 2 H+ [cytosol] + Oxaloacetate [cytosol]. Oxaloacetate transport via proton symport 2 H  periplasm, encoded by dctA.
- L-Fucose [periplasm] + H+ [periplasm] ⇌ L-Fucose [cytosol] + H+ [cytosol]. L-fucose transport via proton symport (periplasm), encoded by fucP.
- L-tartrate [periplasm] ⇌ L-tartrate [cytosol]. Tartrate facilitated transport periplasm, no gene assigned.
- 4-Hydroxyphenylacetate [periplasm] + H+ [periplasm] → 4-Hydroxyphenylacetate [cytosol] + H+ [cytosol]. 4 hydroxyphenylacetate transport in via proton symport periplasm, encoded by hpaX.
- Aminoimidazole-riboside [periplasm] ⇌ Aminoimidazole-riboside [cytosol]. Aminoimidazole riboside facilitated transport periplasm, no gene assigned.

Genes: dctA, fucP, hpaX

Subsystem: Transport Inner Membrane